Organism: Homo sapiens
Source: HGNC, mainclass

Members (7):
- IFI44, IFI44L, MEAK7, NCOA7, OXR1, TBC1D24, TLDC2

Category: TLDc domain containing